Organism: Homo sapiens
Source: PhosphoSitePlus regulatory sites

Modified sites with a known effect (3):
- S149 phosphorylation: TNVNFGRsRSAQEPA | process: transcription, inhibited | PMID 24309468
- S151 phosphorylation: VNFGRSRsAQEPARK | process: transcription, inhibited | PMID 24309468
- S171 phosphorylation: VTHDLRVsLEEIYSG | domain DnaJ_C | process: transcription, inhibited | PMID 24309468

Protein: DNAJB1 (DnaJ heat shock protein family (Hsp40) member B1)
Protein type: Chaperone; Nucleolus
UniProt: P25685
